methylglyoxal degradation II

1 reaction in ModelSEED biochemistry, ordered through shared intermediates.

1. 2-Oxopropanal:NADP+ oxidoreductase (rxn00150): H2O + NADP + 2-Oxopropanal <=> NADPH + Pyruvate + 2 H+. EC 1.2.1.49; dG'0 -7.4 +/- 0.6 kcal/mol (eQuilibrator)

Classes: Methylglyoxal Detoxification; Aldehyde Degradation; Detoxification; Degradation/Utilization/Assimilation